# Pelargonin
KEGG compound C08725
Also called: Pelargonidin 3,5-di-beta-D-glucoside

[Properties]
Formula: C27H31O15
Exact mass: 595.1663
Mol weight: 595.52

[Reactions]
Pelargonidin 3-O-glucoside + UDP-glucose <=> Pelargonin + UDP (R07874, EC 2.4.1.298)
Pelargonin + Caffeoyl-CoA <=> Pelargonidin 3-O-(6-caffeoyl-beta-D-glucoside) 5-O-beta-D-glucoside + CoA (R07876, EC 2.3.1.215)
Pelargonin + p-Coumaroyl-CoA <=> Pelargonidin 3-O-beta-D-glucoside 5-O-(6-coumaroyl-beta-D-glucoside) + CoA (R07880, EC 2.3.1.153)
Pelargonin + Caffeoyl-CoA <=> Pelargonidin 3-glucoside 5-caffeoylglucoside + CoA (R07930, EC 2.3.1.153)
Pelargonidin 3-O-glucoside + 1-O-Sinapoyl-beta-D-glucose <=> Pelargonin + Sinapate (R10298, EC 2.4.1.299)

[Pathways]
Anthocyanin biosynthesis (map00942)

[Classification]
Lipids > PK  Polyketides > PK12 Flavonoids > PK1201 Anthocyanidins
Phytochemical compounds > Flavonoids > Flavonoids > Anthocyanidins and anthocyanins
Glycosides > O-glycosides > Anthocyanin glycosides > Glycosylated pelargonidin
Dietary phytochemicals [br08012.html] > Flavonoids

[Cross-references]
CAS: 17334-58-6
PubChem: 10918
ChEBI: 133365
LIPIDMAPS: LMPK12010015
KNApSAcK: C00002387
NIKKAJI: J243.859C
